Organism: Homo sapiens
Source: CORUM
Cell line: breast carcinoma cell lines; MCF-7 (ER-positive), MDAMB-231 (ER-negative), and the mammary epithelia
Purification: coimmunoprecipitation; far western blotting; chromatin immunoprecipitation assay
Reference: PMID 12789259

Subunits (6):
- E2F4 (E2F transcription factor 4): Transcription factor E2F4
- HDAC1 (histone deacetylase 1): Histone deacetylase 1
- E2F5 (E2F transcription factor 5): Transcription factor E2F5
- SUV39H1 (SUV39H1 histone lysine methyltransferase): Histone-lysine N-methyltransferase SUV39H1
- RBL2 (RB transcriptional corepressor like 2): Retinoblastoma-like protein 2
- DNMT1 (DNA methyltransferase 1): DNA (cytosine-5)-methyltransferase 1

Complex: RBL2 complex (DNMT1, E2F4, E2F5, HDAC1, RBL2, SUV39H1)
pRb2/p130-E2F4/5-HDAC1-SUV39H1-p300 and pRb2/p130-E2F4/5-HDAC1-SUV39H1-DNMT1 multimolecular complexes mediate the transcription of estrogen receptor-alpha in breast cancer.
Synonyms: pRb2/p130-multimolecular complex (DNMT1, E2F4/5, SuV39H1, HDAC1, RBL2)
Functions: DNA (cytosine-5-)-methyltransferase activity; DNA-templated transcription; lysine N-methyltransferase activity; nuclear estrogen receptor activity; histone deacetylase binding
Disease: breast cancer
Drugs: The two DNMT inhibitors azacitidine (5-Aza) and decitabine are hypomethylating agents (HMAs) currently approved for clinical use (PMID: 29301553). They are the most commonly used nucleoside agents in cancer. After cellular uptake, the first limiting step is the ATP-dependent phosphorylation of nucleosides to form monophosphorylated nucleotides. These monophosphorylated nucleotides are incorporated into DNA in the place of cytosine. Then, DNMTs recognize the azacytosine-guanine dinucleotide and catalyze the methylation reaction by forming a covalent bond with the cytosine ring. The covalent complex at C6 cannot be resolved through b-elimination, because of the presence of a nitrogen atom at position 5. Covalently trapped DNMTs are degraded, resulting in the depletion of cellular DNMTs (PMID: 34452630). Zebularine is a DNMT1-specific mechanistic inhibitor (PMID: 17085482).
